queuosine biosynthesis (MetaCyc pathway)

7 reactions in ModelSEED biochemistry, ordered through shared intermediates.

1. 2 NADP + Base Q <=> 2 NADPH + 3 H+ + 7-Cyano-7-deazaguanine
  7-aminomethyl-7-carbaguanine:NADP+ oxidoreductase, rxn07436; EC 1.7.1.13
2. 7-Aminomethyl-7-carbaguanine + Guanine34-in-tRNA-with-GUN-anticodon <=> Guanine + tRNA-with-7-aminomethyl-7-deazaguanine
  Q-insertase, rxn25987; EC 2.4.2.29
3. S-Adenosyl-L-methionine + tRNA-with-7-aminomethyl-7-deazaguanine <=> L-Methionine + H+ + Adenine + tRNAs-containing-epoxy-quenosine
  S-adenosylmethionine:tRNA ribosyltransferase-isomerase, rxn25988; EC 2.4.99.-, 2.4.99.17
4. tRNAs-containing-epoxy-quenosine <=> tRNAs-with-queuosine
  RXN-12104.c, rxn22390
5. 2 NADP + 7-Aminomethyl-7-carbaguanine <=> 2 NADPH + 3 H+ + 7-Cyano-7-deazaguanine
  7-aminomethyl-7-carbaguanine:NADP+ oxidoreductase, rxn39829; EC 1.7.1.13
6. H2O + Acceptor + tRNAs-Asp-with-queuosine <=> Donor-H2 + tRNAs-containing-epoxy-quenosine
  unnamed reaction, rxn43216; EC 1.17.99.6
7. 7-Aminomethyl-7-carbaguanine + 16S-rRNA-guanine-1207 <=> Guanine + tRNA-with-7-aminomethyl-7-deazaguanine
  unnamed reaction, rxn47896

Classes: Nucleic Acid Processing; Macromolecule Modification